Candidate Homo sapiens genes, from OCR of the figure and alias matching: PDGFRA, PDGFD, PDGFB, FGF7, PIK3R6, PDGFC, PDGFA, PIK3CG, PRKCZ, PIK3R5, NFKB1, PRKCQ, PRKCH, FGF8, PIK3R4, PDGFRB, PLCG1, PLCG2, FGF9, PIK3R3, MAPK9, MAPK8, PLCD4, PRKCI, HRAS, KRAS, PLCZ1, RAF1, PLCD1, FGF1, FGF2, FGF3, FGF4, FGF5, FGF6, STAT5A, STAT5B, VEGFD, PGF, VEGFA, PRKD3, PRKCA, PRKCB, PRKCD, PRKCE, PRKCG, FGF23, FGF18, FGF17, PLCD3, PLCB1, PLCE1, PLCB2, PLCB3, PLCB4, JAK1, JAK2, JAK3, MAPK10, AKT1, AKT3, MAP2K1, MAP2K2, PIK3CA, PIK3CB, PIK3CD, STAT1, STAT2, STAT4, STAT6, FGF10, FGF16, FGFR3, FGFR2, FLT4, VEGFB, VEGFC, FLT1, FGF22, KDR, FGF20, FGF21, NOS3, FGFR4, AKT2, TYK2, FGF19, FGFRL1, FGFR1, NRAS, STAT3, FGF13, FGF14, MAPK3, MAP3K1, FGF12, MAPK1, FGF11

Caption: A schematic overview of the angiogenesis gene signaling pathways.Notes: Three signaling pathways involved in angiogenesis are the FGF signaling pathway, the VEGF signaling pathway and the Ang-1/Ang-2 signaling pathway.Abbreviations: FGF, fibroblast growth factor; FGFR, FGF receptor; PDGF, platelet derived growth factor; PDGFR, platelet derived growth factor receptor; VEGF, vascular endothelial growth factor; VEGFR, VEGF receptor.
Paper: Abnormalities in alternative splicing of angiogenesis-related genes and their role in HIV-related cancers. Nonkululeko N Mthembu, et al. HIV AIDS (Auckl). 2017;9:77-93. PMC5490432, F4
Pathway figure: Abnormalities in alternative splicing of angiogenesis-related genes and their role in HIV-related cancers.
